Reaction: diphosphate (MNXM11) + 7,8-dihydropteroate (MNXM722728) = 4-aminobenzoate (MNXM421) + (2-amino-4-hydroxy-7,8-dihydropteridin-6-yl)methyl-trihydrogen-diphosphate (MNXM727070)
Not balanced or not checked.
Compounds:
- diphosphate (MNXM11; chebi:33019), HO7P2, charge -3, SMILES [H]OP(=O)([O-])OP(=O)([O-])[O-]
- 7,8-dihydropteroate (MNXM722728; chebi:17839), C14H13N6O3, charge -1, SMILES NC1=NC2=C(N=C(CNC3=CC=C(C(=O)[O-])C=C3)CN2)C(=O)N1
- 4-aminobenzoate (MNXM421; chebi:17836), C7H6NO2, charge -1, SMILES NC1=CC=C(C(=O)[O-])C=C1
- (2-amino-4-hydroxy-7,8-dihydropteridin-6-yl)methyl-trihydrogen-diphosphate (MNXM727070; seedM:cpd16760)

The same reaction in each source database:
- ModelSEED: ABEE + (2-amino-4-hydroxy-7,8-dihydropteridin-6-yl)methyl-trihydrogen-diphosphate = PPi + Dihydropteroate

Names: Dihydropteroate synthase; FOL1_3

Source identifiers: ModelSEED rxn12954
MetaNetX MNXR151978
